Pathway figure: Example of KEGG pathway diagrams generated by KEGG
Paper: Harnessing plasma transcriptomics for non-invasive cancer biomarker identification: a comprehensive review. Nur Mazidah Haji Noor Mohamed, et al. Discov Oncol. 2026 Dec;17(NA). PMC12796051, F3

Caption: Example of KEGG pathway diagrams generated by KEGG. Red indicates the involvement of query genes in the pathway
